Cobalamin regulon
Shewanella denitrificans OS217, RegPrecise 3

Biological process: Cobalamin biosynthesis
Effector: Adenosylcobalamin
Regulator family: RF00174
Regulog: Cobalamin - Shewanellaceae
Regulator type: RNA regulatory element
Size: 1 genes in 1 operons
Method: comparative genomics reconstruction; positions are relative to the first gene's start codon

Regulated operons:
- btuB. Element: TCTAGTCAACCTTTC... at -268 (score 73). Genes: btuB (Sden_0729): Outer membrane vitamin B12 receptor BtuB.
